syringate + (6S)-5,6,7,8-tetrahydrofolate = 3-O-methylgallate + (6S)-5-methyl-5,6,7,8-tetrahydrofolate
Rhea reaction RHEA:59840

Left side:
- syringate: CHEBI:132111; formula C9H9O5, charge -1; SMILES COc1cc(C(=O)[O-])cc(OC)c1O
- (6S)-5,6,7,8-tetrahydrofolate [(6S)-5,6,7,8-tetrahydrofolate(2−)]: CHEBI:57453; formula C19H21N7O6, charge -2; SMILES Nc1nc2c(c(=O)[nH]1)N[C@@H](CNc1ccc(C(=O)N[C@@H](CCC(=O)[O-])C(=O)[O-])cc1)CN2
Right side:
- 3-O-methylgallate: CHEBI:19950; formula C8H7O5, charge -1; SMILES COc1cc(C(=O)[O-])cc(O)c1O
- (6S)-5-methyl-5,6,7,8-tetrahydrofolate [(6S)-5-methyltetrahydrofolate(2−)]: CHEBI:18608; formula C20H23N7O6, charge -2; SMILES CN1c2c(nc(N)[nH]c2=O)NC[C@@H]1CNc1ccc(C(=O)N[C@@H](CCC(=O)[O-])C(=O)[O-])cc1
Reaction SMILES (left to right): COC1=CC(C(=O)[O-])=CC(OC)=C1O.NC1=NC2=C(N[C@@H](CNC3=CC=C(C(=O)N[C@@H](CCC(=O)[O-])C(=O)[O-])C=C3)CN2)C(=O)N1>>COC1=C(O)C(O)=CC(C(=O)[O-])=C1.CN1C2=C(N=C(N)NC2=O)NC[C@@H]1CNC1=CC=C(C(=O)N[C@@H](CCC(=O)[O-])C(=O)[O-])C=C1
Status: approved, chemically balanced.
Cross-references: MetaCyc RXN-10890; KEGG R09270

Enzymes curated in Swiss-Prot (1 proteins, 1 organisms):
- Sphingobium sp. (strain NBRC 103272 / SYK-6): desA, Syringate O-demethylase (G2IJ05; experimental; PMID:15090517)

Literature: PMID:15090517
